Organism: Corynebacterium kroppenstedtii (strain DSM 44385 / JCM 11950 / CIP 105744 / CCUG 35717)

Sub-pathway: menaquinol from 1,4-dihydroxy-2-naphthoate
Step 2 of 2: Demethylmenaquinone methyltransferase, gene menG (ckrop_1883), UniProt C4LL93, EC 2.1.1.163
  a 2-demethylmenaquinol + S-adenosyl-L-methionine = a menaquinol + S-adenosyl-L-homocysteine + H(+) [RHEA:42640]
  Evidence for the pathway: by sequence model

Pathway: menaquinone biosynthesis (quinol/quinone metabolism) in Corynebacterium kroppenstedtii (strain DSM 44385 / JCM 11950 / CIP 105744 / CCUG 35717).
